# RPL10
Organism: Homo sapiens
Modification: phosphorylation
Protein name: Large ribosomal subunit protein uL16

Substrates and sites (the sources may list a subunit or partner of the modifying enzyme):
- RPL10: Ser137 [KEA; PMID 12138090, 9016777]; Ser168 [KEA; PMID 12138090, 9016777]